Peptidoglycan biosynthesis in Thermotoga sp. (strain RQ2)

Class: Cell wall biogenesis

Member: D-alanine--D-alanine ligase, gene ddl (TRQ2_0689), UniProt B1L9P4, EC 6.3.2.4
  2 D-alanine + ATP = D-alanyl-D-alanine + ADP + phosphate + H(+) [RHEA:11224]
  Cofactors: Mg(2+), Mn(2+)
  Location: Cytoplasm
  Evidence for the pathway: by sequence model
Member: Phospho-N-acetylmuramoyl-pentapeptide-transferase, gene mraY (TRQ2_0713), UniProt B1L9R8, EC 2.7.8.13
  UDP-N-acetyl-alpha-D-muramoyl-L-alanyl-gamma-D-glutamyl-meso-2,6-diaminopimeloyl-D-alanyl-D-alanine + di-trans,octa-cis-undecaprenyl phosphate = di-trans,octa-cis-undecaprenyl diphospho-N-acetyl-alpha-D-muramoyl-L-alanyl-D-glutamyl-meso-2,6-diaminopimeloyl-D-alanyl-D-alanine + UMP [RHEA:28386]
  Cofactors: Mg(2+)
  Location: Cell inner membrane; Multi-pass membrane protein
  Function: Catalyzes the initial step of the lipid cycle reactions in the biosynthesis of the cell wall peptidoglycan: transfers peptidoglycan precursor phospho-MurNAc-pentapeptide from UDP-MurNAc-pentapeptide onto the lipid carrier undecaprenyl phosphate, yielding undecaprenyl-pyrophosphoryl-MurNAc-pentapeptide, known as lipid I.
  Evidence for the pathway: by sequence model
Member: UDP-N-acetylglucosamine 1-carboxyvinyltransferase, gene murA (TRQ2_0839), UniProt B1LA43, EC 2.5.1.7
  phosphoenolpyruvate + UDP-N-acetyl-alpha-D-glucosamine = UDP-N-acetyl-3-O-(1-carboxyvinyl)-alpha-D-glucosamine + phosphate [RHEA:18681]
  Location: Cytoplasm
  Function: Cell wall formation. Adds enolpyruvyl to UDP-N-acetylglucosamine.
  Evidence for the pathway: by sequence model
Member: UDP-N-acetylenolpyruvoylglucosamine reductase, gene murB (TRQ2_1120), UniProt B1LAW8, EC 1.3.1.98
  UDP-N-acetyl-alpha-D-muramate + NADP(+) = UDP-N-acetyl-3-O-(1-carboxyvinyl)-alpha-D-glucosamine + NADPH + H(+) [RHEA:12248]
  Cofactors: FAD
  Location: Cytoplasm
  Function: Cell wall formation.
  Evidence for the pathway: by sequence model
Member: UDP-N-acetylmuramate--L-alanine ligase, gene murC (TRQ2_0717), UniProt B1L9S2, EC 6.3.2.8
  UDP-N-acetyl-alpha-D-muramate + L-alanine + ATP = UDP-N-acetyl-alpha-D-muramoyl-L-alanine + ADP + phosphate + H(+) [RHEA:23372]
  Location: Cytoplasm
  Function: Cell wall formation.
  Evidence for the pathway: by sequence model
Member: UDP-N-acetylmuramoylalanine--D-glutamate ligase, gene murD (TRQ2_0714), UniProt B1L9R9, EC 6.3.2.9
  UDP-N-acetyl-alpha-D-muramoyl-L-alanine + D-glutamate + ATP = UDP-N-acetyl-alpha-D-muramoyl-L-alanyl-D-glutamate + ADP + phosphate + H(+) [RHEA:16429]
  Location: Cytoplasm
  Evidence for the pathway: by sequence model
Member: UDP-N-acetylglucosamine--N-acetylmuramyl-(pentapeptide) pyrophosphoryl-undecaprenol N-acetylglucosamine transferase, gene murG (TRQ2_0716), UniProt B1L9S1, EC 2.4.1.227
  di-trans,octa-cis-undecaprenyl diphospho-N-acetyl-alpha-D-muramoyl-L-alanyl-D-glutamyl-meso-2,6-diaminopimeloyl-D-alanyl-D-alanine + UDP-N-acetyl-alpha-D-glucosamine = di-trans,octa-cis-undecaprenyl diphospho-[N-acetyl-alpha-D-glucosaminyl-(1->4)]-N-acetyl-alpha-D-muramoyl-L-alanyl-D-glutamyl-meso-2,6-diaminopimeloyl-D-alanyl-D-alanine + UDP + H(+) [RHEA:31227]
  Location: Cell inner membrane; Peripheral membrane protein; Cytoplasmic side
  Function: Cell wall formation. Catalyzes the transfer of a GlcNAc subunit on undecaprenyl-pyrophosphoryl-MurNAc-pentapeptide (lipid intermediate I) to form undecaprenyl-pyrophosphoryl-MurNAc-(pentapeptide)GlcNAc (lipid intermediate II).
  Evidence for the pathway: by sequence model
